Organism: Listeria monocytogenes serotype 4a (strain HCC23)

Sub-pathway: CoA from (R)-pantothenate
Step 1 of 5: Pantothenate kinase, gene coaA (LMHCC_1699), UniProt B8DEL2, EC 2.7.1.33
  (R)-pantothenate + ATP = (R)-4'-phosphopantothenate + ADP + H(+) [RHEA:16373]
  Location: Cytoplasm
  Evidence for the pathway: by sequence model
Step 1 of 5: Type III pantothenate kinase, gene coaX (LMHCC_2422), UniProt B8DGK4, EC 2.7.1.33
  (R)-pantothenate + ATP = (R)-4'-phosphopantothenate + ADP + H(+) [RHEA:16373]
  Cofactors: NH4(+), K(+)
  Location: Cytoplasm
  Evidence for the pathway: by sequence model
Step 4 of 5: Phosphopantetheine adenylyltransferase, gene coaD (LMHCC_0508), UniProt B8DH77, EC 2.7.7.3
  (R)-4'-phosphopantetheine + ATP + H(+) = 3'-dephospho-CoA + diphosphate [RHEA:19801]
  Cofactors: Mg(2+)
  Location: Cytoplasm
  Evidence for the pathway: by sequence model

Pathway: coenzyme A biosynthesis (cofactor biosynthesis) in Listeria monocytogenes serotype 4a (strain HCC23).
